Cycloheximide
Gallus gallus, Comparative Toxicogenomics Database, MeSH D003513

Interactions in context:
- Cycloheximide inhibits the reaction [Heptachlor results in increased activity of ALAS1 protein] (PMID 9879810)
- Cycloheximide inhibits the reaction [Hexachlorocyclohexane results in increased activity of ALAS1 protein] (PMID 9879810)
- Cycloheximide inhibits the reaction [oxophenylarsine results in increased expression of HMOX1 mRNA] (PMID 11768235)
- Cycloheximide inhibits the reaction [Tetrachlorodibenzodioxin results in decreased expression of PPARGC1A protein] (PMID 20876576)

Effects on cell and tissue processes:
- Cycloheximide inhibits the reaction [ferric nitrilotriacetate promotes the reaction [Glutethimide results in increased porphyrin-containing compound biosynthetic process]], in Hepatocytes, Cells, Cultured (PMID 2759551)
- Cycloheximide inhibits the reaction [ferric nitrilotriacetate promotes the reaction [[Glutethimide results in increased porphyrin-containing compound biosynthetic process] which results in increased abundance of Coproporphyrins]], in Hepatocytes, Cells, Cultured (PMID 2759551)
- Cycloheximide inhibits the reaction [ferric nitrilotriacetate promotes the reaction [[Glutethimide results in increased porphyrin-containing compound biosynthetic process] which results in increased abundance of Uroporphyrins]], in Hepatocytes, Cells, Cultured (PMID 2759551)
